Compound: 3-Methyl-1,2-didehydro-2,3-dihydrosqualene
KEGG compound C20411

Properties
* Formula: C31H52
* Exact mass: 424.4069
* Mol weight: 424.74

Reactions
* S-Adenosyl-L-methionine + Squalene <=> S-Adenosyl-L-homocysteine + 3-Methyl-1,2-didehydro-2,3-dihydrosqualene (R10167, EC 2.1.1.262)
* S-Adenosyl-L-methionine + 3-Methyl-1,2-didehydro-2,3-dihydrosqualene <=> S-Adenosyl-L-homocysteine + 3,22-Dimethyl-1,2,23,24-tetradehydro-2,3,22,23-tetrahydrosqualene (R10168, EC 2.1.1.262)

Cross-references
* PubChem: 163312148
